# cilia- and flagella-associated protein 58
KEGG ortholog K25554
Symbol: CFAP58

Diseases:
- Spermatogenic failure (H01282)

Functional classification:
- KEGG Orthology (KO) > Brite Hierarchies > Protein families: signaling and cellular processes > Cilium and associated proteins
- Cilium and associated proteins > Motile cilia and associated proteins > Sperm associated proteins

Genes in model organisms:
- Homo sapiens (human): CFAP58
- Mus musculus (house mouse): Cfap58
- Drosophila melanogaster (fruit fly): 3R:<27118646..>27121590 CG5882
- Rattus norvegicus (rat): Cfap58
- Danio rerio (zebrafish): cfap58

References:
- He X et al. Bi-allelic Loss-of-function Variants in CFAP58 Cause Flagellar Axoneme and Mitochondrial Sheath Defects and Asthenoteratozoospermia in Humans and Mice. Am J Hum Genet 107:514-526 (2020) doi:10.1016/j.ajhg.2020.07.010
